UCP1 (Homo sapiens): relations recorded in Comparative Toxicogenomics Database
Pathway Commons computed the links between genes from records about chemicals. Many just mean that two genes share a chemical or a treatment in the cited papers.

UCP1 catalyses a step that precedes the step catalysed by F2 [PMID 2030746, 26670611, 35288162]; GJA1 [PMID 17687502, 26670611]; INS [PMID 26670611]; OAS1 [PMID 15732009, 26670611]; PANX1 [PMID 19213873, 26670611].
UCP1 changes the state of CCK [PMID 26670611]; GCG [PMID 838844, 26670611]; GH1 [PMID 838844, 1890151, 26670611].
UCP1 controls expression of AGER [PMID 19833897]; GLO1 [PMID 19833897]; HMGB1 [PMID 19833897]; S100A12 [PMID 19833897]; S100A8 [PMID 19833897].
UCP1 controls production of ATP [PMID 26670611].
UCP1 has its expression controlled by CEBPA [PMID 32623605]; FASN; IFNG [PMID 31596606]; INS [PMID 31596606, 33476690]; PPARA [PMID 19710929]; TF [PMID 33476690]; TNF.
UCP1 is affected by 15-acetyldeoxynivalenol [PMID 23792671]; 3,3',5-triiodo-L-thyronine [PMID 33476690]; 3-isobutyl-1-methyl-7H-xanthine [PMID 31596606, 33476690]; Arsenic Trioxide [PMID 24356939]; CGP 52608 [PMID 28238834]; Cyclopamine [PMID 25487280]; Rosiglitazone [PMID 31596606, 33476690]; Rosmarinic Acid [PMID 33476690]; abacavir [PMID 14518702]; benzene [PMID 15929907]; benzo[a]pyrene [PMID 17879257, 24356939, 27901495]; bisphenol A [PMID 31601247]; cortisol [PMID 33476690]; cyclophosphamide [PMID 24356939]; dexamethasone [PMID 19853017, 31596606, 33476690]; enniatin [PMID 30227181, 36016515]; ethylparaben [PMID 37690743]; fonofos [PMID 22847954]; methotrexate [PMID 24449571]; methylmercury chloride [PMID 28001369]; nevirapine [PMID 16038477]; ochratoxin A [PMID 24356939]; orlistat [PMID 33476690]; parathion [PMID 22847954]; pirinixic acid [PMID 19710929].
UCP1 is affected by protein kinase inhibitor [PMID 26670611]; ruxolitinib [PMID 25487280]; stavudine [PMID 16038477]; terbufos [PMID 22847954]; tofacitinib [PMID 25487280]; trichostatin A [PMID 15901671, 24935251]; valproic acid [PMID 15901671, 24383497, 24935251, 25064622, 25979313, 28001369 and 1 more]; zidovudine [PMID 14518702].
UCP1 is in a complex with RORA.